Curated chemical-gene interactions, Comparative Toxicogenomics Database
Organism: Homo sapiens

The compound results in decreased activity of protein:
- PRKCB (PMID 25634538)

Effects on cell and tissue processes:
- the compound inhibits the reaction [Docetaxel results in increased positive regulation of apoptotic process], in Human Umbilical Vein Endothelial Cells (PMID 25634538)
- the compound inhibits the reaction [Docetaxel results in increased reactive oxygen species biosynthetic process], in Human Umbilical Vein Endothelial Cells (PMID 25634538)

Compound: ruboxistaurin (MeSH C099154)
